MNXR146824: beta-glucosidase

Reaction: 2 beta-D-glucose = Cellobiose + H2O
Not balanced or not checked.
Compounds:
- beta-D-glucose (MNXM1364060; chebi:15903), C6H12O6, charge 0, SMILES OC[C@H]1O[C@@H](O)[C@H](O)[C@@H](O)[C@@H]1O
- Cellobiose (MNXM726891; keggG:G00289)
- H2O (WATER; mnx:WATER), H2O, charge 0, SMILES [H]O[H]
EC numbers: 3.2.1.21 (beta-glucosidase)

The same reaction in each source database:
- KEGG R06092: Cellobiose + H2O <=> 2 beta-D-Glucose
